Curated chemical-gene interactions, Comparative Toxicogenomics Database
Organism: Sus scrofa

Interactions in context:
- the compound inhibits the reaction [Adenosine results in decreased phosphorylation of MYL9 protein] (PMID 10942722)

Compound: 8-phenyltheophylline (MeSH C028322)
